# 3-hydroxybenzoate,NADPH:oxygen oxidoreductase (4-hydroxylating)
KEGG reaction R01628

Equation:
3-Hydroxybenzoate + Oxygen + NADPH + H+ <=> 3,4-Dihydroxybenzoate + NADP+ + H2O

Compounds:
H2O (C00001, H2O)
NADPH (C00005, C21H30N7O17P3)
NADP+ (C00006, C21H29N7O17P3)
Oxygen (C00007, O2)
H+ (C00080, H)
3,4-Dihydroxybenzoate (C00230, C7H6O4)
3-Hydroxybenzoate (C00587, C7H6O3)

Substrate-product pairs:
NADPH / NADP+ (RC00001)
3,4-Dihydroxybenzoate / 3-Hydroxybenzoate (RC00046)

Pathways:
Benzoate degradation (map00362)
Polycyclic aromatic hydrocarbon degradation (map00624)
Microbial metabolism in diverse environments (map01120)
Degradation of aromatic compounds (map01220)

Enzymes:
1.14.99.14 Transferred to (EC 1.14.13.23)

Orthologs:
3-hydroxybenzoate 4-monooxygenase (mobA, K19065)

Cross-references:
RHEA: 11483
